Causal activity model. Organism: Mus musculus.

1. activity of Gsg1l [mutant phenotype: PMID 32697982]
   is causally upstream of or within step 2 (regulation of short-term neuronal synaptic plasticity) [mutant phenotype: PMID 32697982]

2. regulation of short-term neuronal synaptic plasticity
   occurs in: thalamus [PMID 32697982]

3. activity of Gsg1l [mutant phenotype: PMID 32697982]
   is causally upstream of or within step 4 (synapse organization) [mutant phenotype: PMID 32697982]

4. synapse organization
   occurs in: thalamus [PMID 32697982]

5. activity of Gsg1l [mutant phenotype: PMID 32697982]
   is causally upstream of or within step 6 (transmission of nerve impulse) [mutant phenotype: PMID 32697982]

6. transmission of nerve impulse
   occurs in: thalamus [PMID 32697982]

Gene products: Gsg1l

Model: Gsg1l mouse PMID:32697982